# cadherin 3, type 1, P-cadherin
KEGG ortholog K06796
Symbol: CDH3

[Pathways]
- Cell adhesion molecules (map04514)
- Cadherin signaling (map04519)

[Diseases]
- Ectodermal dysplasia, ectrodactyly, and macular dystrophy (H00639)
- Congenital hypotrichosis with juvenile macular dystrophy (H00785)

[Functional classification]
- KEGG Orthology (KO) > Brite Hierarchies > Protein families: signaling and cellular processes > Cell adhesion molecules
- Cell adhesion molecules > Cadherins > Major cadherins

[Genes in model organisms]
- Homo sapiens (human): CDH3
- Mus musculus (house mouse): Cdh3
- Rattus norvegicus (rat): Cdh3

[References]
- Shimoyama Y et al. Molecular cloning of a human Ca2+-dependent cell-cell adhesion molecule homologous to mouse placental cadherin: its low expression in human placental tissues. J Cell Biol 109:1787-94 (1989) PMID:2793940
- Ribeiro AS et al. P-cadherin functional role is dependent on E-cadherin cellular context: a proof of concept using the breast cancer model. J Pathol 229:705-18 (2013) doi:10.1002/path.4143
